# NPC
Type: complex
Organism: Homo sapiens
Identifier: SIGNOR-C263
Members: NUP42, NUP155, TPR, NUP214, NUP62, NUP153, RANBP2, NUP98, SEC13, NUP107, RAE1, NUP160, GLE1, NUP188, NUP54, NUP93, NUP43, NUP37, NUP35, NUP210, NUP133, AHCTF1, NUP205, SEH1L, POM121, NUP88, NDC1, NUP58, NUP85, AAAS, NUP50

Targets:
NPC (complex) up-regulates Nuclear_pore_function (phenotype) (indirect). PMID 9660920
NPC (complex) up-regulates mRNA_nuclear_export (phenotype) (indirect). PMID 28831067
NPC (complex) up-regulates the quantity of XPOT by relocalization. PMID 9660920